TCTN1: pathway-derived functional interactions
Reactome functional interaction network. Organism: Homo sapiens.

- TCTN1 acts on [catalysis] RAB8A.
- TCTN1 is acted on by [activation] SEPTIN2.
- TCTN1 is functionally linked, without direction, to [same complex, shared input] ACTR1A, AKAP9, ALMS1, C2CD3, CDK1, CDK5RAP2, CEP131, CEP135, CEP152, CEP162, CEP164, CEP192, CEP250, CEP290, CEP41, CEP43, CEP57, CEP63, CEP70, CEP72, CEP76, CEP78, CEP83, CEP89, CETN2, CKAP5, CLASP1, CNTRL, CPAP, CSNK1D, CSNK1E, DCTN1, DCTN2, DCTN3, DYNC1H1, DYNC1I2, DYNLL1, FBF1, HAUS1, HAUS2, HAUS3, HAUS4, HAUS5, HAUS6, HAUS7, HAUS8, HSP90AA1, IQCB1, KIF24, MAPRE1, MARK4, NDE1, NEDD1, NEK2, NINL, NPHP1, NPHP4, ODF2, OFD1, PAFAH1B1, PCM1, PCNT, PLK1, PLK4, PPP2R1A, PRKACA, PRKAR2B, RAB11A, RAB3IP, RPGRIP1L, SCLT1, SDCCAG8, SFI1, SSNA1, TTBK2, TUBA1A, TUBA4A, TUBB, TUBB4A, TUBB4B, TUBG1, YWHAE, YWHAG.
- TCTN1 is functionally linked, without direction, to [same complex] AHI1, B9D1, B9D2, CC2D2A, MKS1, TCTN2, TCTN3, TMEM216, TMEM67.